MNXR119705: reaction in the MetaNetX namespace

Reaction: H(+) (MNXM1) + bacimethrin pyrophosphate (MNXM37317) + AMP (MNXM728294) = ATP (MNXM3) + bacimethrin (MNXM43234)
Mass and charge balanced.
EC numbers: 2.7.6; 2.7.6.-

The same reaction in each source database:
- MetaCyc RXN-15914: bacimethrin + ATP => bacimethrin pyrophosphate + AMP + H+
- ModelSEED rxn47735: ATP + 2-methoxy-4-amino-5-hydroxymethylpyrimidine = AMP + 4-amino-2-methoxy-5-hydroxymethylpyrimidine pyrophosphate
